Category: Papillary Meningioma
Organism: Homo sapiens
Source: DisGeNet, disease

Members (12):
AKT1, ALAD, BAP1, CST3, CSTB, CTSL, HES1, MLLT10, NF2, PGR, PTEN, SMO